adenosylmethionine decarboxylase
Rhea reaction RHEA:15981

Enzyme classification: EC 4.1.1.50, adenosylmethionine decarboxylase
Equation: S-adenosyl-L-methionine + H(+) = S-adenosyl 3-(methylsulfanyl)propylamine + CO2
Left side:
- S-adenosyl-L-methionine [S-adenosyl-L-methionine zwitterion]: CHEBI:59789; formula C15H23N6O5S, charge 1; SMILES C[S+](CC[C@H]([NH3+])C(=O)[O-])C[C@H]1O[C@@H](n2cnc3c(N)ncnc32)[C@H](O)[C@@H]1O
- H(+) [hydron]: CHEBI:15378; formula H, charge 1; SMILES [H+]
Right side:
- S-adenosyl 3-(methylsulfanyl)propylamine [S-adenosylmethioninaminium]: CHEBI:57443; formula C14H24N6O3S, charge 2; SMILES C[S+](CCC[NH3+])C[C@H]1O[C@@H](n2cnc3c(N)ncnc32)[C@H](O)[C@@H]1O
- CO2 [carbon dioxide]: CHEBI:16526; formula CO2, charge 0; SMILES O=C=O
Reaction SMILES (left to right): C[S+](CC[C@H]([NH3+])C(=O)[O-])C[C@H]1O[C@@H](N2C=NC3=C2N=CN=C3N)[C@H](O)[C@@H]1O.[H+]>>C[S+](CCC[NH3+])C[C@H]1O[C@@H](N2C=NC3=C2N=CN=C3N)[C@H](O)[C@@H]1O.O=C=O
Status: approved, chemically balanced.
Gene Ontology function: GO:0004014 adenosylmethionine decarboxylase activity
Cross-references: M-CSA M0225; Reactome R-HSA-351222.4; EcoCyc SAMDECARB-RXN; MetaCyc SAMDECARB-RXN; KEGG R00178

Enzymes curated in Swiss-Prot (261 proteins, 244 organisms):
- Arabidopsis thaliana (Mouse-ear cress): SAMDC4, S-adenosylmethionine decarboxylase proenzyme 4 (Q3E9D5; experimental; PMID:16699540); SAMDC1, S-adenosylmethionine decarboxylase proenzyme 1 (Q96286; experimental; PMID:10578049); SAMDC3, S-adenosylmethionine decarboxylase proenzyme 3 (Q9LSU6; by similarity); SAMDC2, S-adenosylmethionine decarboxylase proenzyme 2 (Q9S7T9; by similarity)
- Caenorhabditis elegans: smd-1, S-adenosylmethionine decarboxylase proenzyme (O02655; experimental; PMID:9841864, PMID:19762559)
- Escherichia coli (strain K12): speD, S-adenosylmethionine decarboxylase proenzyme (P0A7F6; experimental; PMID:6749853)
- Homo sapiens (Human): AMD1, S-adenosylmethionine decarboxylase proenzyme (P17707; experimental; PMID:10029540, PMID:10574985, PMID:11583147, PMID:1917972, PMID:2460457, PMID:2687270)
- Methanocaldococcus jannaschii (strain ATCC 43067 / DSM 2661 / JAL-1 / JCM 10045 / NBRC 100440) (Methanococcus jannaschii): speH, S-adenosylmethionine decarboxylase proenzyme (Q57763; experimental; PMID:11073910, PMID:14573607)
- Mus musculus (Mouse): Amd2, S-adenosylmethionine decarboxylase proenzyme 2 (D3Z6H8; experimental; PMID:7890685, PMID:9620866); Amd1, S-adenosylmethionine decarboxylase proenzyme 1 (P0DMN7; by similarity)
- Saccharolobus solfataricus (strain ATCC 35092 / DSM 1617 / JCM 11322 / P2) (Sulfolobus solfataricus): speH, S-adenosylmethionine decarboxylase proenzyme (Q9UWY8; experimental; PMID:1649051, PMID:18650422)
- Saccharomyces cerevisiae (strain ATCC 204508 / S288c) (Baker's yeast): SPE2, S-adenosylmethionine decarboxylase proenzyme (P21182; physiological direction left-to-right; experimental; PMID:2266128)
- Trypanosoma brucei brucei: S-adenosylmethionine decarboxylase proenzyme (P50244; experimental; PMID:17485680, PMID:18949025)
- Trypanosoma cruzi: S-adenosylmethionine decarboxylase proenzyme (O76240; experimental; PMID:10413038, PMID:9677309)
- Acanthamoeba castellanii (Amoeba): S-adenosylmethionine decarboxylase subunit alpha (P34039)
- Acetivibrio thermocellus (strain ATCC 27405 / DSM 1237 / JCM 9322 / NBRC 103400 / NCIMB 10682 / NRRL B-4536 / VPI 7372) (Clostridium thermocellum): speH, S-adenosylmethionine decarboxylase proenzyme (A3DDC1; by sequence model)
- Acidithiobacillus ferrooxidans (strain ATCC 23270 / DSM 14882 / CIP 104768 / NCIMB 8455) (Ferrobacillus ferrooxidans (strain ATCC 23270)): speH, S-adenosylmethionine decarboxylase proenzyme (B7J3Q3; by sequence model)
- Acidithiobacillus ferrooxidans (strain ATCC 53993 / BNL-5-31) (Leptospirillum ferrooxidans (ATCC 53993)): speH, S-adenosylmethionine decarboxylase proenzyme (B5EL74; by sequence model)
- Aeropyrum pernix (strain ATCC 700893 / DSM 11879 / JCM 9820 / NBRC 100138 / K1): speH, S-adenosylmethionine decarboxylase proenzyme (Q9YED6; by sequence model)
- Alcanivorax borkumensis (strain ATCC 700651 / DSM 11573 / NCIMB 13689 / SK2): speD, S-adenosylmethionine decarboxylase proenzyme (Q0VMX9; by sequence model)
- Alkalilimnicola ehrlichii (strain ATCC BAA-1101 / DSM 17681 / MLHE-1): speD, S-adenosylmethionine decarboxylase proenzyme (Q0A6F1; by sequence model)
- Alkaliphilus metalliredigens (strain QYMF): speD, S-adenosylmethionine decarboxylase proenzyme (A6TS03; by sequence model)
- Alkaliphilus oremlandii (strain OhILAs) (Clostridium oremlandii (strain OhILAs)): speD, S-adenosylmethionine decarboxylase proenzyme (A8MLM7; by sequence model)
- Anoxybacillus flavithermus (strain DSM 21510 / WK1): speH, S-adenosylmethionine decarboxylase proenzyme (B7GGU7; by sequence model)
- Aquifex aeolicus (strain VF5): speH, S-adenosylmethionine decarboxylase proenzyme (O66615; by sequence model)
- Archaeoglobus fulgidus (strain ATCC 49558 / DSM 4304 / JCM 9628 / NBRC 100126 / VC-16): speH, S-adenosylmethionine decarboxylase proenzyme (O28663; by sequence model)
- Azotobacter vinelandii (strain DJ / ATCC BAA-1303): speD, S-adenosylmethionine decarboxylase proenzyme (C1DHY4; by sequence model)
- Bacillus anthracis: speH1, S-adenosylmethionine decarboxylase proenzyme 1 (Q81L09; by sequence model); speH2, S-adenosylmethionine decarboxylase proenzyme 2 (Q81X04; by sequence model)
- Bacillus cereus (strain ATCC 10987 / NRS 248): speH, S-adenosylmethionine decarboxylase proenzyme (Q72ZF6; by sequence model)
- Bacillus cereus (strain ATCC 14579 / DSM 31 / CCUG 7414 / JCM 2152 / NBRC 15305 / NCIMB 9373 / NCTC 2599 / NRRL B-3711): speH2, S-adenosylmethionine decarboxylase proenzyme 2 (Q815E7; by sequence model); speH1, S-adenosylmethionine decarboxylase proenzyme 1 (Q817G9; by sequence model)
- Bacillus cereus (strain ZK / E33L): speH2, S-adenosylmethionine decarboxylase proenzyme 2 (Q631E1; by sequence model); speH1, S-adenosylmethionine decarboxylase proenzyme 1 (Q633L5; by sequence model)
- Bacillus cytotoxicus (strain DSM 22905 / CIP 110041 / 391-98 / NVH 391-98): speH, S-adenosylmethionine decarboxylase proenzyme (A7GTM8; by sequence model)
- Bacillus licheniformis (strain ATCC 14580 / DSM 13 / JCM 2505 / CCUG 7422 / NBRC 12200 / NCIMB 9375 / NCTC 10341 / NRRL NRS-1264 / Gibson 46): speH, S-adenosylmethionine decarboxylase proenzyme (Q65G98; by sequence model)
- Bacillus mycoides (strain KBAB4) (Bacillus weihenstephanensis): speH, S-adenosylmethionine decarboxylase proenzyme (A9VJP4; by sequence model)
- Bacillus subtilis (strain 168): speH, S-adenosylmethionine decarboxylase proenzyme (O34426; by sequence model)
- Bacillus velezensis (strain DSM 23117 / BGSC 10A6 / LMG 26770 / FZB42) (Bacillus amyloliquefaciens subsp. plantarum): speH, S-adenosylmethionine decarboxylase proenzyme (A7Z7I7; by sequence model)
- Bos taurus (Bovine): AMD1, S-adenosylmethionine decarboxylase proenzyme (P50243; by similarity)
- Brassica juncea (Indian mustard) (Sinapis juncea): SAMDC2, S-adenosylmethionine decarboxylase proenzyme 2 (O49972); SAMDC1, S-adenosylmethionine decarboxylase proenzyme 1 (Q42613); SAMDC3, S-adenosylmethionine decarboxylase proenzyme 3 (Q9SDM8)
- Brevibacillus brevis (strain 47 / JCM 6285 / NBRC 100599): speD, S-adenosylmethionine decarboxylase proenzyme (C0Z4Q5; by sequence model); speH, S-adenosylmethionine decarboxylase proenzyme (C0ZGF5; by sequence model)
- Buchnera aphidicola subsp. Acyrthosiphon pisum (strain 5A): speD, S-adenosylmethionine decarboxylase proenzyme (B8D907; by sequence model)
- Buchnera aphidicola subsp. Acyrthosiphon pisum (strain APS) (Acyrthosiphon pisum symbiotic bacterium): speD, S-adenosylmethionine decarboxylase proenzyme (P57304; by sequence model)
- Buchnera aphidicola subsp. Acyrthosiphon pisum (strain Tuc7): speD, S-adenosylmethionine decarboxylase proenzyme (B8D7B2; by sequence model)
- Buchnera aphidicola subsp. Schizaphis graminum (strain Sg): speD, S-adenosylmethionine decarboxylase proenzyme (Q8K9T6; by sequence model)
- Caldanaerobacter subterraneus subsp. tengcongensis (strain DSM 15242 / JCM 11007 / NBRC 100824 / MB4) (Thermoanaerobacter tengcongensis): speH, S-adenosylmethionine decarboxylase proenzyme (Q8RA74; by sequence model)
- Caldicellulosiruptor bescii (strain ATCC BAA-1888 / DSM 6725 / KCTC 15123 / Z-1320) (Anaerocellum thermophilum): speH, S-adenosylmethionine decarboxylase proenzyme (B9MLX4; by sequence model)
- Caldicellulosiruptor saccharolyticus (strain ATCC 43494 / DSM 8903 / Tp8T 6331): speH, S-adenosylmethionine decarboxylase proenzyme (A4XJ25; by sequence model)
- Carboxydothermus hydrogenoformans (strain ATCC BAA-161 / DSM 6008 / Z-2901): speH, S-adenosylmethionine decarboxylase proenzyme (Q3AB53; by sequence model)
- Catharanthus roseus (Madagascar periwinkle) (Vinca rosea): SAMDC, S-adenosylmethionine decarboxylase proenzyme (Q42679)
- Chromohalobacter israelensis (strain ATCC BAA-138 / DSM 3043 / CIP 106854 / NCIMB 13768 / 1H11) (Chromohalobacter salexigens): speD, S-adenosylmethionine decarboxylase proenzyme (Q1QZ38; by sequence model)
- Citrobacter koseri (strain ATCC BAA-895 / CDC 4225-83 / SGSC4696): speD, S-adenosylmethionine decarboxylase proenzyme (A8ALG9; by sequence model)
- Clostridium acetobutylicum (strain ATCC 824 / DSM 792 / JCM 1419 / IAM 19013 / LMG 5710 / NBRC 13948 / NRRL B-527 / VKM B-1787 / 2291 / W): speD, S-adenosylmethionine decarboxylase proenzyme (Q97FX4; by sequence model)
- Clostridium beijerinckii (strain ATCC 51743 / NCIMB 8052) (Clostridium acetobutylicum): speD, S-adenosylmethionine decarboxylase proenzyme (A6M1P1; by sequence model)
- Clostridium botulinum (strain 657 / Type Ba4): speH, S-adenosylmethionine decarboxylase proenzyme (C3KUX9; by sequence model)
- Clostridium botulinum (strain ATCC 19397 / Type A): speH, S-adenosylmethionine decarboxylase proenzyme (A7FYV9; by sequence model)
- Clostridium botulinum (strain Alaska E43 / Type E3): speD, S-adenosylmethionine decarboxylase proenzyme (B2V2S2; by sequence model)
- Clostridium botulinum (strain Eklund 17B / Type B): speD, S-adenosylmethionine decarboxylase proenzyme (B2TML8; by sequence model)
- Clostridium botulinum (strain Hall / ATCC 3502 / NCTC 13319 / Type A): speH, S-adenosylmethionine decarboxylase proenzyme (A5I788; by sequence model)
- Clostridium botulinum (strain Kyoto / Type A2): speH, S-adenosylmethionine decarboxylase proenzyme (C1FM32; by sequence model)
- Clostridium botulinum (strain Langeland / NCTC 10281 / Type F): speH, S-adenosylmethionine decarboxylase proenzyme (A7GIV2; by sequence model)
- Clostridium botulinum (strain Loch Maree / Type A3): speH, S-adenosylmethionine decarboxylase proenzyme (B1L242; by sequence model)
- Clostridium botulinum (strain Okra / Type B1): speH, S-adenosylmethionine decarboxylase proenzyme (B1IFK1; by sequence model)
- Clostridium kluyveri (strain ATCC 8527 / DSM 555 / NBRC 12016 / NCIMB 10680 / K1): speH, S-adenosylmethionine decarboxylase proenzyme (A5N8H9; by sequence model)
- Clostridium kluyveri (strain NBRC 12016): speH, S-adenosylmethionine decarboxylase proenzyme (B9E1Y4; by sequence model)
- Clostridium perfringens (strain 13 / Type A): speD, S-adenosylmethionine decarboxylase proenzyme (Q8XMZ0; by sequence model)
- Clostridium perfringens (strain ATCC 13124 / DSM 756 / JCM 1290 / NCIMB 6125 / NCTC 8237 / Type A): speD, S-adenosylmethionine decarboxylase proenzyme (Q0TTQ9; by sequence model)
- Clostridium perfringens (strain SM101 / Type A): speD, S-adenosylmethionine decarboxylase proenzyme (Q0SVK9; by sequence model)
- Clostridium tetani (strain Massachusetts / E88): speH, S-adenosylmethionine decarboxylase proenzyme (Q895G3; by sequence model)
- Cronobacter sakazakii (strain ATCC BAA-894) (Enterobacter sakazakii): speD, S-adenosylmethionine decarboxylase proenzyme (A7MGP2; by sequence model)
- Datura stramonium (Jimsonweed) (Common thornapple): SAMDC, S-adenosylmethionine decarboxylase proenzyme (Q96555)
- Daucus carota (Wild carrot): SAMDC, S-adenosylmethionine decarboxylase proenzyme (Q9AXE3)
- Desulfitobacterium hafniense (strain DSM 10664 / DCB-2): speD, S-adenosylmethionine decarboxylase proenzyme (B8G177; by sequence model)
- Desulfitobacterium hafniense (strain Y51): speD, S-adenosylmethionine decarboxylase proenzyme (Q24PX9; by sequence model)
- Dianthus caryophyllus (Carnation) (Clove pink): SAMDC1, S-adenosylmethionine decarboxylase proenzyme 1 (Q39676); SAMDC2, S-adenosylmethionine decarboxylase proenzyme 2 (Q39677)
- Dictyostelium discoideum (Social amoeba): amd1, S-adenosylmethionine decarboxylase proenzyme (Q8T1E3)
- Drosophila melanogaster (Fruit fly): SamDC, S-adenosylmethionine decarboxylase proenzyme (P91931)
- Enterobacter sp. (strain 638): speD, S-adenosylmethionine decarboxylase proenzyme (A4W6M5; by sequence model)
- Erwinia tasmaniensis (strain DSM 17950 / CFBP 7177 / CIP 109463 / NCPPB 4357 / Et1/99): speD, S-adenosylmethionine decarboxylase proenzyme (B2VD29; by sequence model)
- Escherichia coli (strain 55989 / EAEC): speD, S-adenosylmethionine decarboxylase proenzyme (B7LFY7; by sequence model)
- Escherichia coli (strain ATCC 8739 / DSM 1576 / NBRC 3972 / NCIMB 8545 / WDCM 00012 / Crooks): speD, S-adenosylmethionine decarboxylase proenzyme (B1IQM0; by sequence model)
- Escherichia coli (strain K12 / DH10B): speD, S-adenosylmethionine decarboxylase proenzyme (B1XC95; by sequence model)
- Escherichia coli (strain K12 / MC4100 / BW2952): speD, S-adenosylmethionine decarboxylase proenzyme (C4ZRL3; by sequence model)
- Escherichia coli (strain SMS-3-5 / SECEC): speD, S-adenosylmethionine decarboxylase proenzyme (B1LGS1; by sequence model)
- Escherichia coli (strain UTI89 / UPEC): speD, S-adenosylmethionine decarboxylase proenzyme (Q1RG71; by sequence model)
- Escherichia coli O127:H6 (strain E2348/69 / EPEC): speD, S-adenosylmethionine decarboxylase proenzyme (B7UIG8; by sequence model)
- Escherichia coli O139:H28 (strain E24377A / ETEC): speD, S-adenosylmethionine decarboxylase proenzyme (A7ZHK9; by sequence model)
- Escherichia coli O157:H7: speD, S-adenosylmethionine decarboxylase proenzyme (P0A7F7; by sequence model)
- Escherichia coli O157:H7 (strain EC4115 / EHEC): speD, S-adenosylmethionine decarboxylase proenzyme (B5YZF5; by sequence model)
- Escherichia coli O17:K52:H18 (strain UMN026 / ExPEC): speD, S-adenosylmethionine decarboxylase proenzyme (B7N7Z0; by sequence model)
- Escherichia coli O45:K1 (strain S88 / ExPEC): speD, S-adenosylmethionine decarboxylase proenzyme (B7MBA3; by sequence model)
- Escherichia coli O6:H1 (strain CFT073 / ATCC 700928 / UPEC): speD, S-adenosylmethionine decarboxylase proenzyme (Q8FL39; by sequence model)
- Escherichia coli O6:K15:H31 (strain 536 / UPEC): speD, S-adenosylmethionine decarboxylase proenzyme (Q0TLL4; by sequence model)
- Escherichia coli O7:K1 (strain IAI39 / ExPEC): speD, S-adenosylmethionine decarboxylase proenzyme (B7NI80; by sequence model)
- Escherichia coli O8 (strain IAI1): speD, S-adenosylmethionine decarboxylase proenzyme (B7M161; by sequence model)
- Escherichia coli O81 (strain ED1a): speD, S-adenosylmethionine decarboxylase proenzyme (B7MNY2; by sequence model)
- Escherichia coli O9:H4 (strain HS): speD, S-adenosylmethionine decarboxylase proenzyme (A7ZW69; by sequence model)
- Escherichia fergusonii (strain ATCC 35469 / DSM 13698 / CCUG 18766 / IAM 14443 / JCM 21226 / LMG 7866 / NBRC 102419 / NCTC 12128 / CDC 0568-73): speD, S-adenosylmethionine decarboxylase proenzyme (B7LVY2; by sequence model)
- Exiguobacterium artemiae (strain DSM 17290 / CCUG 55495 / CIP 109462 / JCM 13490 / 255-15) (Exiguobacterium sibiricum): speH, S-adenosylmethionine decarboxylase proenzyme (B1YK97; by sequence model)
- Exiguobacterium sp. (strain ATCC BAA-1283 / AT1b): speH, S-adenosylmethionine decarboxylase proenzyme (C4L466; by sequence model)
- Fervidobacterium nodosum (strain ATCC 35602 / DSM 5306 / Rt17-B1): speH, S-adenosylmethionine decarboxylase proenzyme (A7HMP1; by sequence model)
- Geobacillus kaustophilus (strain HTA426): speH, S-adenosylmethionine decarboxylase proenzyme (Q5KWC6; by sequence model); speD, S-adenosylmethionine decarboxylase proenzyme (Q5L051; by sequence model)
- Geobacillus sp. (strain WCH70): speH, S-adenosylmethionine decarboxylase proenzyme (C5D646; by sequence model)
- Geobacillus thermodenitrificans (strain NG80-2): speD, S-adenosylmethionine decarboxylase proenzyme (A4IMR9; by sequence model)
- Hahella chejuensis (strain KCTC 2396): speD, S-adenosylmethionine decarboxylase proenzyme (Q2S990; by sequence model)
- Halalkalibacterium halodurans (strain ATCC BAA-125 / DSM 18197 / FERM 7344 / JCM 9153 / C-125) (Bacillus halodurans): speH2, S-adenosylmethionine decarboxylase proenzyme 2 (Q9K859; by sequence model); speH1, S-adenosylmethionine decarboxylase proenzyme 1 (Q9KDW4; by sequence model)
- Halorhodospira halophila (strain DSM 244 / SL1) (Ectothiorhodospira halophila (strain DSM 244 / SL1)): speD, S-adenosylmethionine decarboxylase proenzyme (A1WYT0; by sequence model)
- Hamiltonella defensa subsp. Acyrthosiphon pisum (strain 5AT): speD, S-adenosylmethionine decarboxylase proenzyme (C4K3X2; by sequence model)
- Helianthus annuus (Common sunflower): SAMDC, S-adenosylmethionine decarboxylase proenzyme (O65354)
- Heliobacterium modesticaldum (strain ATCC 51547 / Ice1): speD, S-adenosylmethionine decarboxylase proenzyme (B0TI92; by sequence model)
- Hordeum chilense (Barley) (Critesion chilense): SAMDC, S-adenosylmethionine decarboxylase proenzyme (Q42829)
- Hydrogenobaculum sp. (strain Y04AAS1): speH, S-adenosylmethionine decarboxylase proenzyme (B4U6K3; by sequence model)
- Ipomoea batatas (Sweet potato) (Convolvulus batatas): SAMDC, S-adenosylmethionine decarboxylase proenzyme (Q9M6K1)
- Ipomoea nil (Japanese morning glory) (Pharbitis nil): SAMDC, S-adenosylmethionine decarboxylase proenzyme (Q96471)
- Klebsiella pneumoniae subsp. pneumoniae (strain ATCC 700721 / MGH 78578): speD, S-adenosylmethionine decarboxylase proenzyme (A6T4R5; by sequence model)
- Klebsiella variicola (strain 342) (Klebsiella pneumoniae): speD, S-adenosylmethionine decarboxylase proenzyme (B5Y1R2; by sequence model)
- Leishmania donovani: S-adenosylmethionine decarboxylase proenzyme (Q25264)
- Leishmania infantum: S-adenosylmethionine decarboxylase proenzyme (Q9NGA0)
- Leptospira borgpetersenii serovar Hardjo-bovis (strain JB197): speH, S-adenosylmethionine decarboxylase proenzyme (Q04NB1; by sequence model)
- Leptospira borgpetersenii serovar Hardjo-bovis (strain L550): speH, S-adenosylmethionine decarboxylase proenzyme (Q04WJ1; by sequence model)
- Leptospira interrogans serogroup Icterohaemorrhagiae serovar Lai (strain 56601): speH, S-adenosylmethionine decarboxylase proenzyme (P0C0A0; by sequence model)
- Leptospira interrogans serogroup Icterohaemorrhagiae serovar copenhageni (strain Fiocruz L1-130): speH, S-adenosylmethionine decarboxylase proenzyme (Q75FF4; by sequence model)
- Marinobacter nauticus (strain ATCC 700491 / DSM 11845 / VT8) (Marinobacter aquaeolei): speD, S-adenosylmethionine decarboxylase proenzyme (A1U6K2; by sequence model)
- Mesocricetus auratus (Golden hamster): AMD1, S-adenosylmethionine decarboxylase proenzyme (P28918; by similarity)
- Methanococcus aeolicus (strain ATCC BAA-1280 / DSM 17508 / OCM 812 / Nankai-3): speH, S-adenosylmethionine decarboxylase proenzyme (A6UUL6; by sequence model)
- Methanococcus maripaludis (strain C5 / ATCC BAA-1333): speH, S-adenosylmethionine decarboxylase proenzyme (A4G0Y9; by sequence model)
- Methanococcus maripaludis (strain C6 / ATCC BAA-1332): speH, S-adenosylmethionine decarboxylase proenzyme (A9A978; by sequence model)
- Methanococcus maripaludis (strain C7 / ATCC BAA-1331): speH, S-adenosylmethionine decarboxylase proenzyme (A6VHH1; by sequence model)
- Methanococcus maripaludis (strain DSM 14266 / JCM 13030 / NBRC 101832 / S2 / LL): speH, S-adenosylmethionine decarboxylase proenzyme (Q6LWX1; by sequence model)
- Methanococcus vannielii (strain ATCC 35089 / DSM 1224 / JCM 13029 / OCM 148 / SB): speH, S-adenosylmethionine decarboxylase proenzyme (A6UQM8; by sequence model)
- Methylococcus capsulatus (strain ATCC 33009 / NCIMB 11132 / Bath): speD, S-adenosylmethionine decarboxylase proenzyme (Q607L0; by sequence model)
- Moorella thermoacetica (strain ATCC 39073 / JCM 9320): speH, S-adenosylmethionine decarboxylase proenzyme (Q2RIZ3; by sequence model)
- Mus spretus (Western Mediterranean mouse) (Mus musculus spretus): Amd2, S-adenosylmethionine decarboxylase proenzyme 2 (P82185; by similarity)
- Nicotiana sylvestris (Wood tobacco) (South American tobacco): SAMDC1, S-adenosylmethionine decarboxylase proenzyme (O80402)
- Nicotiana tabacum (Common tobacco): SAMDC, S-adenosylmethionine decarboxylase proenzyme (O04009)
- Nitratiruptor sp. (strain SB155-2): speH, S-adenosylmethionine decarboxylase proenzyme (A6Q574; by sequence model)
- Nitrosococcus oceani (strain ATCC 19707 / BCRC 17464 / JCM 30415 / NCIMB 11848 / C-107): speD, S-adenosylmethionine decarboxylase proenzyme (Q3JCI4; by sequence model)
- Oceanobacillus iheyensis (strain DSM 14371 / CIP 107618 / JCM 11309 / KCTC 3954 / HTE831): speH, S-adenosylmethionine decarboxylase proenzyme (Q8CV19; by sequence model)
- Onchocerca volvulus: smd-1, S-adenosylmethionine decarboxylase proenzyme (Q27883)
- Oryza sativa subsp. indica (Rice): SAMDC, S-adenosylmethionine decarboxylase proenzyme (A2XV58)
- Oryza sativa subsp. japonica (Rice): SAMDC, S-adenosylmethionine decarboxylase proenzyme (Q0JC10)
- Parasynechococcus marenigrum (strain WH8102): speH, S-adenosylmethionine decarboxylase proenzyme (Q7U4L7; by sequence model)
- Pectobacterium atrosepticum (strain SCRI 1043 / ATCC BAA-672) (Erwinia carotovora subsp. atroseptica): speD, S-adenosylmethionine decarboxylase proenzyme (Q6D1W3; by sequence model)
- Pectobacterium carotovorum subsp. carotovorum (strain PC1): speD, S-adenosylmethionine decarboxylase proenzyme (C6DC59; by sequence model)
- Pelotomaculum thermopropionicum (strain DSM 13744 / JCM 10971 / SI): speH, S-adenosylmethionine decarboxylase proenzyme (A5D2A7; by sequence model)
- Persephonella marina (strain DSM 14350 / EX-H1): speH, S-adenosylmethionine decarboxylase proenzyme (C0QRY8; by sequence model)
- Photorhabdus laumondii subsp. laumondii (strain DSM 15139 / CIP 105565 / TT01) (Photorhabdus luminescens subsp. laumondii): speD, S-adenosylmethionine decarboxylase proenzyme (Q7N893; by sequence model)
- Picrophilus torridus (strain ATCC 700027 / DSM 9790 / JCM 10055 / NBRC 100828 / KAW 2/3): speH, S-adenosylmethionine decarboxylase proenzyme (Q6KZI1; by sequence model)
- Pisum sativum (Garden pea) (Lathyrus oleraceus): SAMDC, S-adenosylmethionine decarboxylase proenzyme (Q43820)
- Prochlorococcus marinus (strain MIT 9211): speH, S-adenosylmethionine decarboxylase proenzyme (A9BCR1; by sequence model)
- Prochlorococcus marinus (strain MIT 9313): speH, S-adenosylmethionine decarboxylase proenzyme (Q7V558; by sequence model)
- Prochlorococcus marinus (strain SARG / CCMP1375 / SS120): speH, S-adenosylmethionine decarboxylase proenzyme (Q7V9U7; by sequence model)
- Pseudoalteromonas translucida (strain TAC 125): speD, S-adenosylmethionine decarboxylase proenzyme (Q3IFT4; by sequence model)
- Pseudomonas aeruginosa (strain ATCC 15692 / DSM 22644 / CIP 104116 / JCM 14847 / LMG 12228 / 1C / PRS 101 / PAO1): speH, S-adenosylmethionine decarboxylase proenzyme (Q9HV35; by sequence model); speD, S-adenosylmethionine decarboxylase proenzyme (Q9I5R7; by sequence model)
- Pseudomonas aeruginosa (strain LESB58): speH, S-adenosylmethionine decarboxylase proenzyme (B7V1I5; by sequence model); speD, S-adenosylmethionine decarboxylase proenzyme (B7V612; by sequence model)
- Pseudomonas aeruginosa (strain UCBPP-PA14): speH, S-adenosylmethionine decarboxylase proenzyme (Q02FP9; by sequence model); speD, S-adenosylmethionine decarboxylase proenzyme (Q02TB2; by sequence model)
- Pseudomonas fluorescens (strain Pf0-1): speD, S-adenosylmethionine decarboxylase proenzyme (Q3K5V8; by sequence model)
- Pseudomonas paraeruginosa (strain DSM 24068 / PA7) (Pseudomonas aeruginosa (strain PA7)): speD, S-adenosylmethionine decarboxylase proenzyme (A6UZF5; by sequence model); speH, S-adenosylmethionine decarboxylase proenzyme (A6VCN1; by sequence model)
- Pseudomonas savastanoi pv. phaseolicola (strain 1448A / Race 6) (Pseudomonas syringae pv. phaseolicola (strain 1448A / Race 6)): speD, S-adenosylmethionine decarboxylase proenzyme (Q48NP3; by sequence model)
- Pseudomonas syringae pv. syringae (strain B728a): speD, S-adenosylmethionine decarboxylase proenzyme (Q4ZML7; by sequence model)
- Pseudomonas syringae pv. tomato (strain ATCC BAA-871 / DC3000): speD, S-adenosylmethionine decarboxylase proenzyme (Q889Z9; by sequence model)
- Pyrobaculum aerophilum (strain ATCC 51768 / DSM 7523 / JCM 9630 / CIP 104966 / NBRC 100827 / IM2): speH, S-adenosylmethionine decarboxylase proenzyme (Q8ZX33; by sequence model)
- Pyrobaculum arsenaticum (strain DSM 13514 / JCM 11321 / PZ6): speH, S-adenosylmethionine decarboxylase proenzyme (A4WIJ1; by sequence model)
- Pyrobaculum islandicum (strain DSM 4184 / JCM 9189 / GEO3): speH, S-adenosylmethionine decarboxylase proenzyme (A1RUV2; by sequence model)
- Pyrobaculum neutrophilum (strain DSM 2338 / JCM 9278 / NBRC 100436 / V24Sta) (Thermoproteus neutrophilus): speH, S-adenosylmethionine decarboxylase proenzyme (B1YCN7; by sequence model)
- Pyrococcus abyssi (strain GE5 / Orsay): speH, S-adenosylmethionine decarboxylase proenzyme (Q9UXT3; by sequence model)
- Pyrococcus furiosus (strain ATCC 43587 / DSM 3638 / JCM 8422 / Vc1): speH, S-adenosylmethionine decarboxylase proenzyme (Q8TZQ6; by sequence model)
- Pyrococcus horikoshii (strain ATCC 700860 / DSM 12428 / JCM 9974 / NBRC 100139 / OT-3): speH, S-adenosylmethionine decarboxylase proenzyme (O57711; by sequence model)
- Rattus norvegicus (Rat): Amd1, S-adenosylmethionine decarboxylase proenzyme (P17708; by similarity)
- Saccharolobus islandicus (strain L.S.2.15 / Lassen #1) (Sulfolobus islandicus): speH, S-adenosylmethionine decarboxylase proenzyme (C3MQJ5; by sequence model)
- Saccharolobus islandicus (strain M.14.25 / Kamchatka #1) (Sulfolobus islandicus): speH, S-adenosylmethionine decarboxylase proenzyme (C3MW73; by sequence model)
- Saccharolobus islandicus (strain M.16.27) (Sulfolobus islandicus): speH, S-adenosylmethionine decarboxylase proenzyme (C3N6B5; by sequence model)
- Saccharolobus islandicus (strain M.16.4 / Kamchatka #3) (Sulfolobus islandicus): speH, S-adenosylmethionine decarboxylase proenzyme (C4KHT0; by sequence model)
- Saccharolobus islandicus (strain Y.G.57.14 / Yellowstone #1) (Sulfolobus islandicus): speH, S-adenosylmethionine decarboxylase proenzyme (C3NES3; by sequence model)
- Saccharolobus islandicus (strain Y.N.15.51 / Yellowstone #2) (Sulfolobus islandicus): speH, S-adenosylmethionine decarboxylase proenzyme (C3NGX1; by sequence model)
- Salmonella agona (strain SL483): speD, S-adenosylmethionine decarboxylase proenzyme (B5F814; by sequence model)
- Salmonella arizonae (strain ATCC BAA-731 / CDC346-86 / RSK2980): speD, S-adenosylmethionine decarboxylase proenzyme (A9MPN4; by sequence model)
- Salmonella choleraesuis (strain SC-B67): speD, S-adenosylmethionine decarboxylase proenzyme (Q57T90; by sequence model)
- Salmonella dublin (strain CT_02021853): speD, S-adenosylmethionine decarboxylase proenzyme (B5FIB3; by sequence model)
- Salmonella enteritidis PT4 (strain P125109): speD, S-adenosylmethionine decarboxylase proenzyme (B5R2R4; by sequence model)
- Salmonella gallinarum (strain 287/91 / NCTC 13346): speD, S-adenosylmethionine decarboxylase proenzyme (B5RHA4; by sequence model)
- Salmonella heidelberg (strain SL476): speD, S-adenosylmethionine decarboxylase proenzyme (B4TJD1; by sequence model)
- Salmonella newport (strain SL254): speD, S-adenosylmethionine decarboxylase proenzyme (B4SU90; by sequence model)
- Salmonella paratyphi A (strain AKU_12601): speD, S-adenosylmethionine decarboxylase proenzyme (B5BL96; by sequence model)
- Salmonella paratyphi A (strain ATCC 9150 / SARB42): speD, S-adenosylmethionine decarboxylase proenzyme (Q5PDA1; by sequence model)
- Salmonella paratyphi B (strain ATCC BAA-1250 / SPB7): speD, S-adenosylmethionine decarboxylase proenzyme (A9MZR1; by sequence model)
- Salmonella paratyphi C (strain RKS4594): speD, S-adenosylmethionine decarboxylase proenzyme (C0Q5M6; by sequence model)
- Salmonella schwarzengrund (strain CVM19633): speD, S-adenosylmethionine decarboxylase proenzyme (B4TXL6; by sequence model)
- Salmonella typhi: speD, S-adenosylmethionine decarboxylase proenzyme (Q8Z9E3; by sequence model)
- Salmonella typhimurium (strain LT2 / SGSC1412 / ATCC 700720): speD, S-adenosylmethionine decarboxylase proenzyme (Q8ZRS4; by sequence model)
- Schizosaccharomyces pombe (strain 972 / ATCC 24843) (Fission yeast): spe2, S-adenosylmethionine decarboxylase proenzyme (Q9P7E3)
- Serratia proteamaculans (strain 568): speD, S-adenosylmethionine decarboxylase proenzyme (A8GJ07; by sequence model)
- Shigella boydii serotype 18 (strain CDC 3083-94 / BS512): speD, S-adenosylmethionine decarboxylase proenzyme (B2U2W9; by sequence model)
- Shigella boydii serotype 4 (strain Sb227): speD, S-adenosylmethionine decarboxylase proenzyme (Q326B6; by sequence model)
- Shigella dysenteriae serotype 1 (strain Sd197): speD, S-adenosylmethionine decarboxylase proenzyme (Q32K91; by sequence model)
- Shigella flexneri: speD, S-adenosylmethionine decarboxylase proenzyme (P0A7F8; by sequence model)
- Shigella flexneri serotype 5b (strain 8401): speD, S-adenosylmethionine decarboxylase proenzyme (Q0T880; by sequence model)
- Shigella sonnei (strain Ss046): speD, S-adenosylmethionine decarboxylase proenzyme (Q3Z5P0; by sequence model)
- Shouchella clausii (strain KSM-K16) (Alkalihalobacillus clausii): speH, S-adenosylmethionine decarboxylase proenzyme (Q5WEH1; by sequence model)
- Sodalis glossinidius (strain morsitans): speD, S-adenosylmethionine decarboxylase proenzyme (Q2NVS2; by sequence model)
- Solanum chilense (Tomato) (Lycopersicon chilense): SAMDC, S-adenosylmethionine decarboxylase proenzyme (Q38IY3)
- Solanum tuberosum (Potato): SAMDC, S-adenosylmethionine decarboxylase proenzyme (Q04694)
- Spinacia oleracea (Spinach): SAMDC, S-adenosylmethionine decarboxylase proenzyme (P46255)
- Stenotrophomonas maltophilia (strain K279a): speD, S-adenosylmethionine decarboxylase proenzyme (B2FKK7; by sequence model)
- Stenotrophomonas maltophilia (strain R551-3): speD, S-adenosylmethionine decarboxylase proenzyme (B4SLE4; by sequence model)
- Sulfolobus acidocaldarius (strain ATCC 33909 / DSM 639 / JCM 8929 / NBRC 15157 / NCIMB 11770): speH, S-adenosylmethionine decarboxylase proenzyme (Q4J8J9; by sequence model)
- Sulfurihydrogenibium sp. (strain YO3AOP1): speH, S-adenosylmethionine decarboxylase proenzyme (B2V7P6; by sequence model)
- Sulfurisphaera tokodaii (strain DSM 16993 / JCM 10545 / NBRC 100140 / 7) (Sulfolobus tokodaii): speH, S-adenosylmethionine decarboxylase proenzyme (Q971A0; by sequence model)
- Symbiobacterium thermophilum (strain DSM 24528 / JCM 14929 / IAM 14863 / T): speH, S-adenosylmethionine decarboxylase proenzyme (Q67SD7; by sequence model)
- Synechococcus sp. (strain WH7803): speH, S-adenosylmethionine decarboxylase proenzyme (A5GIW2; by sequence model)
- Syntrophomonas wolfei subsp. wolfei (strain DSM 2245B / Goettingen): speH, S-adenosylmethionine decarboxylase proenzyme (Q0AZ53; by sequence model)
- Thermoanaerobacter pseudethanolicus (strain ATCC 33223 / 39E) (Clostridium thermohydrosulfuricum): speH, S-adenosylmethionine decarboxylase proenzyme (B0K9L2; by sequence model)
- Thermoanaerobacter sp. (strain X514): speH, S-adenosylmethionine decarboxylase proenzyme (B0K199; by sequence model)
- Thermococcus gammatolerans (strain DSM 15229 / JCM 11827 / EJ3): speH, S-adenosylmethionine decarboxylase proenzyme (C5A3H2; by sequence model)
- Thermococcus kodakarensis (strain ATCC BAA-918 / JCM 12380 / KOD1) (Pyrococcus kodakaraensis (strain KOD1)): speH, S-adenosylmethionine decarboxylase proenzyme (Q5JDS7; by sequence model)
- Thermococcus onnurineus (strain NA1): speH, S-adenosylmethionine decarboxylase proenzyme (B6YV04; by sequence model)
- Thermodesulfovibrio yellowstonii (strain ATCC 51303 / DSM 11347 / YP87): speH, S-adenosylmethionine decarboxylase proenzyme (B5YI28; by sequence model)
- Thermomicrobium roseum (strain ATCC 27502 / DSM 5159 / P-2): speH, S-adenosylmethionine decarboxylase proenzyme (B9KXN0; by sequence model)
- Thermoplasma acidophilum (strain ATCC 25905 / DSM 1728 / JCM 9062 / NBRC 15155 / AMRC-C165): speH, S-adenosylmethionine decarboxylase proenzyme (Q9HIY0; by sequence model)
- Thermoplasma volcanium (strain ATCC 51530 / DSM 4299 / JCM 9571 / NBRC 15438 / GSS1): speH, S-adenosylmethionine decarboxylase proenzyme (Q97BP8; by sequence model)
- Thermosipho africanus (strain TCF52B): speH, S-adenosylmethionine decarboxylase proenzyme (B7ICX1; by sequence model)
- Thermosipho melanesiensis (strain DSM 12029 / CIP 104789 / BI429): speH, S-adenosylmethionine decarboxylase proenzyme (A6LKI7; by sequence model)
- Thermotoga maritima (strain ATCC 43589 / DSM 3109 / JCM 10099 / NBRC 100826 / MSB8): speH, S-adenosylmethionine decarboxylase proenzyme (Q9WZC3)
- Thermotoga petrophila (strain ATCC BAA-488 / DSM 13995 / JCM 10881 / RKU-1): speH, S-adenosylmethionine decarboxylase proenzyme (A5IJD2; by sequence model)
- Thermotoga sp. (strain RQ2): speH, S-adenosylmethionine decarboxylase proenzyme (B1L8F1; by sequence model)
- Vicia faba (Broad bean) (Faba vulgaris): SAMDC, S-adenosylmethionine decarboxylase proenzyme (Q9M4D8)
- Xanthomonas campestris pv. campestris (strain 8004): speD, S-adenosylmethionine decarboxylase proenzyme (Q4UZF5; by sequence model)
- Xanthomonas campestris pv. campestris (strain ATCC 33913 / DSM 3586 / NCPPB 528 / LMG 568 / P 25): speD, S-adenosylmethionine decarboxylase proenzyme (Q9X4I6; by sequence model)
- Xanthomonas campestris pv. campestris (strain B100): speD, S-adenosylmethionine decarboxylase proenzyme (B0RN02; by sequence model)
- Xanthomonas citri pv. citri (strain 306): speD, S-adenosylmethionine decarboxylase proenzyme (Q8PQ44; by sequence model)
- Xanthomonas euvesicatoria pv. vesicatoria (strain 85-10) (Xanthomonas campestris pv. vesicatoria): speD, S-adenosylmethionine decarboxylase proenzyme (Q3BYB2; by sequence model)
- Xanthomonas oryzae pv. oryzae (strain KACC10331 / KXO85): speD, S-adenosylmethionine decarboxylase proenzyme (Q5GV62; by sequence model)
- Xanthomonas oryzae pv. oryzae (strain MAFF 311018): speD, S-adenosylmethionine decarboxylase proenzyme (Q2NYE0; by sequence model)
- Xanthomonas oryzae pv. oryzae (strain PXO99A): speD, S-adenosylmethionine decarboxylase proenzyme (B2SL06; by sequence model)
- Xenopus laevis (African clawed frog): amd1, S-adenosylmethionine decarboxylase proenzyme (P79888)
- Xylella fastidiosa (strain 9a5c): speD, S-adenosylmethionine decarboxylase proenzyme (Q9PD40; by sequence model)
- Xylella fastidiosa (strain M12): speD, S-adenosylmethionine decarboxylase proenzyme (B0U6Z8; by sequence model)
- Xylella fastidiosa (strain M23): speD, S-adenosylmethionine decarboxylase proenzyme (B2IAF0; by sequence model)
- Xylella fastidiosa (strain Temecula1 / ATCC 700964): speD, S-adenosylmethionine decarboxylase proenzyme (Q87DD1; by sequence model)
- Yersinia enterocolitica serotype O:8 / biotype 1B (strain NCTC 13174 / 8081): speD, S-adenosylmethionine decarboxylase proenzyme (A1JJM7; by sequence model)
- Yersinia pestis: speD, S-adenosylmethionine decarboxylase proenzyme (Q8ZBJ7; by sequence model)
- Yersinia pestis (strain Pestoides F): speD, S-adenosylmethionine decarboxylase proenzyme (A4TPU3; by sequence model)
- Yersinia pestis bv. Antiqua (strain Angola): speD, S-adenosylmethionine decarboxylase proenzyme (A9R1H5; by sequence model)
- Yersinia pestis bv. Antiqua (strain Antiqua): speD, S-adenosylmethionine decarboxylase proenzyme (Q1C3U6; by sequence model)
- Yersinia pestis bv. Antiqua (strain Nepal516): speD, S-adenosylmethionine decarboxylase proenzyme (Q1CLX2; by sequence model)
- Yersinia pseudotuberculosis serotype I (strain IP32953): speD, S-adenosylmethionine decarboxylase proenzyme (Q66EH4; by sequence model)
- Yersinia pseudotuberculosis serotype IB (strain PB1/+): speD, S-adenosylmethionine decarboxylase proenzyme (B2K4I1; by sequence model)
- Yersinia pseudotuberculosis serotype O:1b (strain IP 31758): speD, S-adenosylmethionine decarboxylase proenzyme (A7FM34; by sequence model)
- Yersinia pseudotuberculosis serotype O:3 (strain YPIII): speD, S-adenosylmethionine decarboxylase proenzyme (B1JK46; by sequence model)
- Zea mays (Maize): SAMDC, S-adenosylmethionine decarboxylase proenzyme (O24575)

Literature: PMID:3076348, PMID:3546296
